manumycin
Homo sapiens, Comparative Toxicogenomics Database, MeSH C054474

Manumycin results in decreased expression of protein:
- CCND1, TERT (PMID 19409983)
- ENOSF1 (PMID 18357371)
- HRAS (PMID 19958823)

Manumycin results in decreased susceptibility to protein:
- IL1B, TNF (PMID 21211511)

Manumycin results in decreased expression of:
- SOD1, TXN (PMID 19409983)

Manumycin results in increased activity of:
- CASP3 (PMID 19409983)

Manumycin results in increased expression of protein:
- CDKN1A (PMID 19409983)

Manumycin affects the localization of protein:
- ENOSF1 (PMID 18357371)

Manumycin results in increased phosphorylation of protein:
- H2AX (PMID 19409983)

Manumycin results in decreased activity of protein:
- KRAS (PMID 19409983)

Manumycin results in increased cleavage of:
- PARP1 (PMID 19409983)

Manumycin results in increased cleavage of protein:
- PARP1 (PMID 14625852)

Manumycin results in decreased phosphorylation of protein:
- STAT3 (PMID 19409983)

Interactions in context:
- Acetylcysteine inhibits the reaction [manumycin results in increased activity of CASP3] (PMID 19409983)
- [Quercetin co-treated with manumycin] results in decreased expression of CASP3 protein (PMID 14625852)
- manumycin inhibits the reaction [Plant Extracts results in decreased expression of CCNB1 mRNA] (PMID 25051199)
- Acetylcysteine inhibits the reaction [manumycin results in decreased expression of CCND1 protein] (PMID 19409983)
- manumycin inhibits the reaction [Plant Extracts results in decreased expression of CDC25C mRNA] (PMID 25051199)
- Acetylcysteine inhibits the reaction [manumycin results in decreased expression of CDKN1A protein] (PMID 19409983)
- manumycin inhibits the reaction [Nicotine results in increased expression of CHRNA5 mRNA] (PMID 18450646)
- manumycin inhibits the reaction [Nicotine results in increased expression of CHRNA5 protein] (PMID 18450646)
- manumycin inhibits the reaction [Tobacco Smoke Pollution results in increased expression of CHRNA5 mRNA] (PMID 18450646)
- manumycin inhibits the reaction [Tobacco Smoke Pollution results in increased expression of CHRNA5 protein] (PMID 18450646)
- manumycin inhibits the reaction [Nicotine results in increased expression of GATA2 mRNA] (PMID 18450646)
- manumycin inhibits the reaction [Nicotine results in increased expression of GATA2 protein] (PMID 18450646)
- manumycin inhibits the reaction [Tobacco Smoke Pollution results in increased expression of GATA2 mRNA] (PMID 18450646)
- manumycin inhibits the reaction [Tobacco Smoke Pollution results in increased expression of GATA2 protein] (PMID 18450646)
- Acetylcysteine inhibits the reaction [manumycin results in increased phosphorylation of H2AX protein] (PMID 19409983)
- manumycin inhibits the reaction [IL1B protein results in increased expression of MMP13 mRNA] (PMID 21211511)
- manumycin inhibits the reaction [IL1B protein results in increased expression of MMP13 protein] (PMID 21211511)
- Acetylcysteine inhibits the reaction [manumycin results in decreased activity of KRAS protein] (PMID 19409983)
- manumycin inhibits the reaction [TNF protein results in increased expression of MMP13 mRNA] (PMID 21211511)
- manumycin inhibits the reaction [TNF protein results in increased expression of MMP13 protein] (PMID 21211511)
- Acetylcysteine inhibits the reaction [manumycin results in increased cleavage of PARP1] (PMID 19409983)
- Quercetin promotes the reaction [manumycin results in increased cleavage of PARP1 protein] (PMID 14625852)
- Acetylcysteine inhibits the reaction [manumycin results in decreased expression of SOD1] (PMID 19409983)
- Acetylcysteine inhibits the reaction [manumycin results in decreased phosphorylation of STAT3 protein] (PMID 19409983)
- Acetylcysteine inhibits the reaction [manumycin results in decreased expression of TERT protein] (PMID 19409983)
- Acetylcysteine inhibits the reaction [manumycin results in decreased expression of TNPO1] (PMID 19409983)

Effects on cell and tissue processes:
- Acetylcysteine inhibits the reaction [manumycin results in increased apoptotic process], in Neuroglia, Cell Line, Tumor (PMID 19409983)
- manumycin results in increased apoptotic process, in Neuroglia, Cell Line, Tumor (PMID 19409983)
- SOD1 protein inhibits the reaction [manumycin results in increased apoptotic process], in Neuroglia, Cell Line, Tumor (PMID 19409983)
- Acetylcysteine inhibits the reaction [manumycin results in decreased cell population proliferation], in Neuroglia, Cell Line, Tumor (PMID 19409983)
- manumycin results in decreased cell population proliferation, in Neuroglia, Cell Line, Tumor (PMID 19409983)
- manumycin results in increased positive regulation of apoptotic process, in Ovary, Cell Line, Tumor (PMID 14625852)
- Quercetin promotes the reaction [manumycin results in increased positive regulation of apoptotic process], in Ovary, Cell Line, Tumor (PMID 14625852)
- manumycin results in increased response to oxidative stress, in Neuroglia, Cell Line, Tumor (PMID 19409983)
- SOD1 mutant form promotes the reaction [manumycin results in increased response to oxidative stress], in Neuroglia, Cell Line, Tumor (PMID 19409983)
- TNPO1 mutant form promotes the reaction [manumycin results in increased response to oxidative stress], in Neuroglia, Cell Line, Tumor (PMID 19409983)
